MNXR179277: 1.5.1.7-RXN

Reaction: NADH + L-lysine + 2-oxoglutarate = L-saccharopine + NAD(+)
Not balanced or not checked.
Compounds:
- NADH (MNXM10; chebi:57945), C21H27N7O14P2, charge -2, SMILES NC(=O)C1=CN([C@@H]2O[C@H](COP(=O)([O-])OP(=O)([O-])OC[C@H]3O[C@@H](N4C=NC5=C4N=CN=C5N)[C@H](O)[C@@H]3O)[C@@H](O)[C@H]2O)C=CC1
- L-lysine (MNXM1364268; chebi:32551), C6H15N2O2, charge 1, SMILES [NH3+]CCCC[C@H]([NH3+])C(=O)[O-]
- 2-oxoglutarate (MNXM1368744; chebi:16810), C5H4O5, charge -2, SMILES O=C([O-])CCC(=O)C(=O)[O-]
- L-saccharopine (MNXM735171; chebi:57951), C11H19N2O6, charge -1, SMILES [NH3+][C@@H](CCCC[NH2+][C@@H](CCC(=O)[O-])C(=O)[O-])C(=O)[O-]
- NAD(+) (MNXM8; chebi:57540), C21H26N7O14P2, charge -1, SMILES NC(=O)C1=CC=C[N+]([C@@H]2O[C@H](COP(=O)([O-])OP(=O)([O-])OC[C@H]3O[C@@H](N4C=NC5=C4N=CN=C5N)[C@H](O)[C@@H]3O)[C@@H](O)[C@H]2O)=C1
EC numbers: 1.5.1.7 (saccharopine dehydrogenase (NAD(+), L-lysine-forming))

The same reaction in each source database:
- ModelSEED rxn30566 (1.5.1.7-RXN; reac_28): NAD + Saccharopine = NADH + 2-Oxoglutarate + L-Lysine
